(2R,3aS,5aR,5bS,9S,13S,14R,16aS,16bR)-9-ethyl-13-hydroxy-14-methyl-2-{[(3R,4R,5S,6S)-3,4,5-trimethoxy-6-methyloxan-2-yl]oxy}-1H,2H,3H,3aH,5aH,5bH,6H,7H,9H,10H,11H,12H,13H,14H,15H,16aH,16bH-as-indaceno[3,2-d]oxacyclododecane-7,15-dione (cpd32035) in ModelSEED biochemistry

formula C33H50O9, charge 0, mass 590.753; SMILES CC[C@H]1CCC[C@H](O)[C@@H](C)C(=O)C2=C[C@@H]3[C@@H](C=C[C@@H]4C[C@@H](O[C@@H]5O[C@@H](C)[C@H](OC)[C@@H](OC)[C@H]5OC)C[C@@H]34)[C@@H]2CC(=O)O1; InChIKey KSCLXDPNSMLYPU-YDZPRSSASA-N

Synonyms: 2',3',4'-O-methyl-rhamnosyl tetracyclic spinosyn pseudoaglycone

MetaCyc CPD-14634

Formed in:
- S-Adenosyl-L-methionine + (2R,3aS,5aR,5bS,9S,13S,14R,16aS,16bR)-9-ethyl-13-hydroxy-2-{[(3R,4R,5S,6S)-5-hydroxy-3,4-dimethoxy-6-methyloxan-2-yl]oxy}-14-methyl-1H,2H,3H,3aH,5aH,5bH,6H,7H,9H,10H,11H,12H,13H,14H,15H,16aH,16bH-as-indaceno[3,2-d]oxacyclododecane-7,15-dione <=> S-Adenosyl-homocysteine + H+ + (2R,3aS,5aR,5bS,9S,13S,14R,16aS,16bR)-9-ethyl-13-hydroxy-14-methyl-2-{[(3R,4R,5S,6S)-3,4,5-trimethoxy-6-methyloxan-2-yl]oxy}-1H,2H,3H,3aH,5aH,5bH,6H,7H,9H,10H,11H,12H,13H,14H,15H,16aH,16bH-as-indaceno[3,2-d]oxacyclododecane-7,15-dione (rxn40570)
Consumed in:
- dTDP-D-forosamine + (2R,3aS,5aR,5bS,9S,13S,14R,16aS,16bR)-9-ethyl-13-hydroxy-14-methyl-2-{[(3R,4R,5S,6S)-3,4,5-trimethoxy-6-methyloxan-2-yl]oxy}-1H,2H,3H,3aH,5aH,5bH,6H,7H,9H,10H,11H,12H,13H,14H,15H,16aH,16bH-as-indaceno[3,2-d]oxacyclododecane-7,15-dione <=> H+ + dTDP + Spinosyn A (rxn47377)